Organism: Staphylococcus aureus (strain USA300)

Sub-pathway: protein N(6)-(lipoyl)lysine from octanoyl-[acyl-carrier-protein]
Member: Lipoyl synthase, gene lipA (SAUSA300_0829), UniProt Q2FIE9, EC 2.8.1.8
  [[Fe-S] cluster scaffold protein carrying a second [4Fe-4S](2+) cluster] + N(6)-octanoyl-L-lysyl-[protein] + 2 oxidized [2Fe-2S]-[ferredoxin] + 2 S-adenosyl-L-methionine + 4 H(+) = [[Fe-S] cluster scaffold protein] + N(6)-[(R)-dihydrolipoyl]-L-lysyl-[protein] + 4 Fe(3+) + 2 hydrogen sulfide + 2 5'-deoxyadenosine + 2 L-methionine + 2 reduced [2Fe-2S]-[ferredoxin] [RHEA:16585]
  Cofactors: [4Fe-4S] cluster
  Location: Cytoplasm
  Evidence for the pathway: by sequence model

Pathway: protein lipoylation via endogenous pathway (protein modification) in Staphylococcus aureus (strain USA300).
